TRAPPC2 (trafficking protein particle complex 2)
Signalling relations curated in SPIKE. Organism: Homo sapiens.

- Interacts with: ZBED1 (Y2H) [PMID 16189514, 17145710]; ENO1 (IP) [PMID 16713569]